Reaction: AH2 (MNXM1105763) + O2 (MNXM735438) + (+)-larreatricin (MNXM97135) = A (MNXM35) + (+)-3'-hydroxylarreatricin (MNXM741701) + H2O (WATER)
Not balanced or not checked.

The same reaction in each source database:
- Rhea: (+)-larreatricin + AH2 + O2 = (+)-3'-hydroxylarreatricin + A + H2O

Names: (+)-larreatricin hydroxylase
EC numbers: 1.14.99.47 ((+)-larreatricin hydroxylase)
Source identifiers: Rhea 34259
MetaNetX MNXR166957
